Curated chemical-gene interactions, Comparative Toxicogenomics Database
Organism: Cricetulus griseus

The compound results in increased expression of protein:
- CCNA2, CDK2 (PMID 20566339)

Interactions in context:
- the compound inhibits the reaction [EGF protein results in increased activity of RPS6KB1 protein] (PMID 12960407)
- the compound inhibits the reaction [EGF protein results in increased phosphorylation of RPS6KB1 protein] (PMID 12960407)

Compound: diethyl sulfate (MeSH C011612)
